Air Pollutants (part 45 of 72)
Homo sapiens, Comparative Toxicogenomics Database, MeSH D000393

- [Air Pollutants results in increased abundance of Particulate Matter] which results in increased expression of PIK3R6 mRNA (PMID 37586242)
- [Air Pollutants results in increased abundance of [Acrolein co-treated with methacrylaldehyde co-treated with alpha-pinene co-treated with Ozone]] which results in increased expression of PILRB mRNA (PMID 32699268)
- [Air Pollutants results in increased abundance of Ozone] which affects the expression of PIM3 mRNA (PMID 35430440)
- [Air Pollutants results in increased abundance of [Acrolein co-treated with methacrylaldehyde co-treated with alpha-pinene co-treated with Ozone]] which results in increased oxidation of PIMREG mRNA (PMID 32699268)
- [Air Pollutants results in increased abundance of Particulate Matter] which results in decreased expression of PIMREG mRNA (PMID 37586242)
- [Air Pollutants results in increased abundance of [Acrolein co-treated with methacrylaldehyde co-treated with alpha-pinene co-treated with Ozone]] which results in increased oxidation of PIN1 mRNA (PMID 32699268)
- [Air Pollutants results in increased abundance of Particulate Matter] which results in decreased expression of PIN1 mRNA (PMID 37586242)
- [Air Pollutants results in increased abundance of Ozone] which affects the expression of PINK1 mRNA (PMID 35430440)
- [Air Pollutants results in increased abundance of Particulate Matter] which results in increased expression of PINLYP mRNA (PMID 38156290)
- [Air Pollutants results in increased abundance of Particulate Matter] which results in decreased expression of PIP4P1 mRNA (PMID 37586242)
- [Air Pollutants results in increased abundance of Particulate Matter analog] which results in increased expression of PIP4P2 mRNA (PMID 38156290)
- [Air Pollutants results in increased abundance of Particulate Matter] which results in decreased expression of PIP4P2 mRNA (PMID 37586242)
- [Air Pollutants results in increased abundance of Particulate Matter] which results in increased expression of PIP4P2 mRNA (PMID 38156290)
- [Smoke results in increased abundance of Air Pollutants] which results in decreased expression of PIP4P2 mRNA (PMID 38245732)
- [Air Pollutants results in increased abundance of Ozone] which affects the expression of PIP5K1C mRNA (PMID 35430440)
- [Air Pollutants results in increased abundance of [Acrolein co-treated with methacrylaldehyde co-treated with alpha-pinene co-treated with Ozone]] which results in increased oxidation of PIR mRNA (PMID 32699268)
- [Air Pollutants results in increased abundance of Particulate Matter analog] which results in increased expression of PIR mRNA (PMID 38156290)
- [Air Pollutants results in increased abundance of Particulate Matter] which results in increased expression of PIR mRNA (PMID 38156290)
- [[Coal results in increased abundance of Smoke] which results in increased abundance of Air Pollutants] which results in decreased expression of PIR mRNA (PMID 26468118)
- [Air Pollutants results in increased abundance of Ozone] which affects the expression of PISD mRNA (PMID 35430440)
- [Air Pollutants results in increased abundance of Ozone] which affects the expression of PITHD1 mRNA (PMID 35430440)
- [[Coal results in increased abundance of Smoke] which results in increased abundance of Air Pollutants] which results in decreased expression of PITHD1 mRNA (PMID 26468118)
- [Air Pollutants results in increased abundance of [Acrolein co-treated with methacrylaldehyde co-treated with alpha-pinene co-treated with Ozone]] which results in increased oxidation of PITPNB mRNA (PMID 32699268)
- [Air Pollutants results in increased abundance of Ozone] which affects the expression of PITPNB mRNA (PMID 35430440)
- [Air Pollutants results in increased abundance of [Acrolein co-treated with methacrylaldehyde co-treated with alpha-pinene co-treated with Ozone]] which results in increased expression of PITPNM1 mRNA (PMID 32699268)
- [Air Pollutants results in increased abundance of Ozone] which affects the expression of PITPNM1 mRNA (PMID 35430440)
- [Smoke results in increased abundance of Air Pollutants] which results in increased expression of PITPNM1 mRNA (PMID 38245732)
- [Air Pollutants results in increased abundance of Particulate Matter] which results in increased expression of PITPNM2 mRNA (PMID 37586242, 38156290)
- [Air Pollutants results in increased abundance of Particulate Matter] which results in decreased expression of PITX1 mRNA (PMID 38156290)
- [[Vehicle Emissions results in increased abundance of Air Pollutants] which results in increased abundance of Nitrogen Dioxide] which affects the methylation of PIWIL2 gene (PMID 38573328)
- [Air Pollutants results in increased abundance of Particulate Matter] which results in decreased expression of PIWIL4 mRNA (PMID 32487172)
- [Air Pollutants results in increased abundance of Particulate Matter] which results in decreased expression of PJA2 mRNA (PMID 37586242)
- [Air Pollutants results in increased abundance of Ozone] which affects the expression of PKD1 mRNA (PMID 35430440)
- [Air Pollutants results in increased abundance of Particulate Matter] which results in increased expression of PKD1P6 mRNA (PMID 38156290)
- [Air Pollutants results in increased abundance of [Acrolein co-treated with methacrylaldehyde co-treated with alpha-pinene co-treated with Ozone]] which results in increased oxidation of PKD2 mRNA (PMID 32699268)
- [Air Pollutants results in increased abundance of Particulate Matter] which results in decreased expression of PKD2 mRNA (PMID 37586242)
- [Smoke results in increased abundance of Air Pollutants] which results in decreased expression of PKD2 mRNA (PMID 38245732)
- [Air Pollutants results in increased abundance of Particulate Matter] which results in decreased expression of PKIA mRNA (PMID 37586242)
- [Air Pollutants results in increased abundance of Particulate Matter] which results in increased expression of PKIB mRNA (PMID 38156290)
- [Smoke results in increased abundance of Air Pollutants] which results in increased expression of PKIG mRNA (PMID 38245732)
- [Air Pollutants results in increased abundance of [Acrolein co-treated with methacrylaldehyde co-treated with alpha-pinene co-treated with Ozone]] which results in increased expression of PKM mRNA (PMID 32699268)
- [Air Pollutants results in increased abundance of Particulate Matter] which results in decreased expression of PKM mRNA (PMID 38156290)
- [Air Pollutants results in increased abundance of Particulate Matter] which results in increased expression of PKM mRNA (PMID 37586242)
- [Smoke results in increased abundance of Air Pollutants] which results in increased expression of PKM mRNA (PMID 38245732)
- [Air Pollutants results in increased abundance of Particulate Matter analog] which results in decreased expression of PKN1 mRNA (PMID 38156290)
- [Air Pollutants results in increased abundance of Particulate Matter] which results in decreased expression of PKN1 mRNA (PMID 38156290)
- [Air Pollutants results in increased abundance of Particulate Matter] which results in increased expression of PKN2-AS1 mRNA (PMID 38156290)
- [Air Pollutants results in increased abundance of Particulate Matter analog] which results in decreased expression of PKP1 mRNA (PMID 38156290)
- [Air Pollutants results in increased abundance of Particulate Matter] which results in decreased expression of PKP1 mRNA (PMID 38156290)
- [Air Pollutants results in increased abundance of Particulate Matter] which results in decreased expression of PKP2 mRNA (PMID 38156290)
- [Air Pollutants results in increased abundance of Particulate Matter] which results in increased expression of PKP3 mRNA (PMID 37586242)
- [Smoke results in increased abundance of Air Pollutants] which results in increased expression of PKP3 mRNA (PMID 38245732)
- [Air Pollutants results in increased abundance of [Acrolein co-treated with methacrylaldehyde co-treated with alpha-pinene co-treated with Ozone]] which results in increased expression of PKP4 mRNA (PMID 32699268)
- [Smoke results in increased abundance of Air Pollutants] which results in decreased expression of PKP4 mRNA (PMID 38245732)
- [Air Pollutants results in increased abundance of Particulate Matter] which results in decreased expression of PLA2G4A mRNA (PMID 37586242)
- [Air Pollutants results in increased abundance of Particulate Matter] which results in increased expression of PLA2G4A mRNA (PMID 32487172)
- [[Coal results in increased abundance of Smoke] which results in increased abundance of Air Pollutants] which results in decreased expression of PLA2G4A mRNA (PMID 26468118)
- [Air Pollutants results in increased abundance of Particulate Matter] which results in decreased expression of PLA2G6 mRNA (PMID 38156290)
- [Air Pollutants results in increased abundance of Ozone] which results in increased expression of PLA2G7 mRNA (PMID 26035830)
- [Air Pollutants results in increased abundance of Particulate Matter] which results in decreased expression of PLA2R1 mRNA (PMID 38156290)
- [Air Pollutants results in increased abundance of Particulate Matter] which results in decreased expression of PLAA mRNA (PMID 37586242)
- [Air Pollutants results in increased abundance of Particulate Matter] which results in decreased expression of PLAAT4 mRNA (PMID 38156290)
- [Smoke results in increased abundance of Air Pollutants] which results in decreased expression of PLAAT4 mRNA (PMID 38245732)
- [Air Pollutants results in increased abundance of Particulate Matter] which results in decreased expression of PLAC9 mRNA (PMID 38156290)
- [Air Pollutants results in increased abundance of Particulate Matter analog] which results in decreased expression of PLAT mRNA (PMID 38156290)
- [Air Pollutants results in increased abundance of Particulate Matter] which results in decreased expression of PLAT mRNA (PMID 37586242, 38156290)
- [Smoke results in increased abundance of Air Pollutants] which results in increased expression of PLAT mRNA (PMID 38245732)
- [Air Pollutants results in increased abundance of Particulate Matter] which results in decreased expression of PLAU mRNA (PMID 38156290)
- [Air Pollutants results in increased abundance of Ozone] which affects the expression of PLBD1 mRNA (PMID 35430440)
- [Air Pollutants results in increased abundance of Particulate Matter] which results in decreased expression of PLCB1 mRNA (PMID 38156290)
- [Air Pollutants results in increased abundance of Ozone] which affects the expression of PLCB2 mRNA (PMID 35430440)
- [Air Pollutants results in increased abundance of [Acrolein co-treated with methacrylaldehyde co-treated with alpha-pinene co-treated with Ozone]] which results in increased oxidation of PLCB3 mRNA (PMID 32699268)
- [Air Pollutants results in increased abundance of Particulate Matter] which results in increased expression of PLCB3 mRNA (PMID 37586242)
- [Smoke results in increased abundance of Air Pollutants] which results in increased expression of PLCB4 mRNA (PMID 38245732)
- [Air Pollutants results in increased abundance of Ozone] which affects the expression of PLCD3 mRNA (PMID 35430440)
- [Air Pollutants results in increased abundance of Particulate Matter] which results in decreased expression of PLCD3 mRNA (PMID 38156290)
- [Air Pollutants results in increased abundance of Particulate Matter] which results in decreased expression of PLCD4 mRNA (PMID 38156290)
- [Air Pollutants results in increased abundance of Particulate Matter] which results in decreased expression of PLCE1 mRNA (PMID 38156290)
- [Air Pollutants results in increased abundance of Particulate Matter analog] which results in decreased expression of PLCE1-AS1 mRNA (PMID 38156290)
- [Air Pollutants results in increased abundance of Ozone] which affects the expression of PLCG2 mRNA (PMID 35430440)
- [Air Pollutants results in increased abundance of Particulate Matter] which results in increased expression of PLCH1 mRNA (PMID 37586242)
- [Air Pollutants results in increased abundance of Particulate Matter] which results in increased expression of PLCH2 mRNA (PMID 37586242)
- [Air Pollutants results in increased abundance of Ozone] which affects the expression of PLCL2 mRNA (PMID 35430440)
- [Air Pollutants results in increased abundance of Nitrogen Oxides] which affects the methylation of PLCXD2 gene (PMID 34941772)
- [Air Pollutants results in increased abundance of Particulate Matter analog] which results in decreased expression of PLD1 mRNA (PMID 38156290)
- [Air Pollutants results in increased abundance of Particulate Matter] which results in decreased expression of PLD1 mRNA (PMID 38156290)
- [Air Pollutants results in increased abundance of Particulate Matter] which results in decreased expression of PLD2 mRNA (PMID 38156290)
- [Air Pollutants results in increased abundance of Particulate Matter] which results in increased expression of PLD3 mRNA (PMID 37586242)
- [Smoke results in increased abundance of Air Pollutants] which results in increased expression of PLD3 mRNA (PMID 38245732)
- [Air Pollutants results in increased abundance of Particulate Matter analog] which results in increased expression of PLD6 mRNA (PMID 38156290)
- [Air Pollutants results in increased abundance of Particulate Matter] which results in increased expression of PLD6 mRNA (PMID 38156290)
- [Air Pollutants results in increased abundance of [Acrolein co-treated with methacrylaldehyde co-treated with alpha-pinene co-treated with Ozone]] which results in decreased expression of PLEC mRNA (PMID 32699268)
- [Air Pollutants results in increased abundance of Ozone] which affects the expression of PLEC mRNA (PMID 35430440)
- [Air Pollutants results in increased abundance of Particulate Matter analog] which results in decreased expression of PLEC mRNA (PMID 38156290)
- [Air Pollutants results in increased abundance of Particulate Matter] which results in decreased expression of PLEC mRNA (PMID 38156290)
- [Air Pollutants results in increased abundance of Particulate Matter] which results in increased expression of PLEC mRNA (PMID 37586242)
- [Smoke results in increased abundance of Air Pollutants] which affects the expression of PLEC mRNA (PMID 38245732)
- [[Coal results in increased abundance of Smoke] which results in increased abundance of Air Pollutants] which results in increased expression of PLEK mRNA (PMID 26468118)
- [Air Pollutants results in increased abundance of Particulate Matter] which results in decreased expression of PLEKHA2 mRNA (PMID 38156290)
- [Smoke results in increased abundance of Air Pollutants] which results in decreased expression of PLEKHA2 mRNA (PMID 38245732)
- [Air Pollutants results in increased abundance of Particulate Matter analog] which results in increased expression of PLEKHA4 mRNA (PMID 38156290)
- [Air Pollutants results in increased abundance of Particulate Matter] which results in increased expression of PLEKHA4 mRNA (PMID 38156290)
- [Smoke results in increased abundance of Air Pollutants] which results in increased expression of PLEKHB1 mRNA (PMID 38245732)
- [Air Pollutants results in increased abundance of Particulate Matter] which results in decreased expression of PLEKHF2 mRNA (PMID 37586242)
- [[Coal results in increased abundance of Smoke] which results in increased abundance of Air Pollutants] which results in decreased expression of PLEKHF2 mRNA (PMID 26468118)
- [Air Pollutants results in increased abundance of Ozone] which affects the expression of PLEKHG2 mRNA (PMID 35430440)
- [Air Pollutants results in increased abundance of [Acrolein co-treated with methacrylaldehyde co-treated with alpha-pinene co-treated with Ozone]] which results in increased expression of PLEKHG4 mRNA (PMID 32699268)
- [Air Pollutants results in increased abundance of Particulate Matter] which results in increased expression of PLEKHG4 mRNA (PMID 38156290)
- [Air Pollutants results in increased abundance of [Acrolein co-treated with methacrylaldehyde co-treated with alpha-pinene co-treated with Ozone]] which results in decreased expression of and results in increased oxidation of PLEKHG5 mRNA (PMID 32699268)
- [Air Pollutants results in increased abundance of Particulate Matter] which results in increased expression of PLEKHH2 mRNA (PMID 37586242)
- [Air Pollutants results in increased abundance of Particulate Matter] which results in decreased expression of PLEKHH3 mRNA (PMID 38156290)
- [Air Pollutants results in increased abundance of [Acrolein co-treated with methacrylaldehyde co-treated with alpha-pinene co-treated with Ozone]] which results in increased oxidation of PLEKHJ1 mRNA (PMID 32699268)
- [Air Pollutants results in increased abundance of Ozone] which affects the expression of PLEKHJ1 mRNA (PMID 35430440)
- [Air Pollutants results in increased abundance of Ozone] which affects the expression of PLEKHM1 mRNA (PMID 35430440)
- [Air Pollutants results in increased abundance of Ozone] which affects the expression of PLEKHM2 mRNA (PMID 35430440)
- [Air Pollutants results in increased abundance of Particulate Matter] which results in increased expression of PLEKHN1 mRNA (PMID 37586242)
- [Smoke results in increased abundance of Air Pollutants] which affects the expression of PLEKHN1 mRNA (PMID 38245732)
- [Air Pollutants results in increased abundance of Ozone] which affects the expression of PLEKHO1 mRNA (PMID 35430440)
- [Air Pollutants results in increased abundance of Ozone] which affects the expression of PLEKHO2 mRNA (PMID 35430440)
- [Air Pollutants results in increased abundance of Particulate Matter] which results in decreased expression of PLGRKT mRNA (PMID 37586242)
- [Air Pollutants results in increased abundance of Ozone] which affects the expression of PLIN2 mRNA (PMID 35430440)
- [Air Pollutants results in increased abundance of Particulate Matter analog] which results in increased expression of PLIN2 mRNA (PMID 38156290)
- [Air Pollutants results in increased abundance of Particulate Matter] which results in increased expression of PLIN2 mRNA (PMID 38156290)
- [Air Pollutants results in increased abundance of [Acrolein co-treated with methacrylaldehyde co-treated with alpha-pinene co-treated with Ozone]] which results in increased oxidation of PLIN3 mRNA (PMID 32699268)
- [Air Pollutants results in increased abundance of Particulate Matter] which results in decreased expression of PLIN3 mRNA (PMID 37586242, 38156290)
- [Air Pollutants results in increased abundance of Ozone] which affects the expression of PLIN4 mRNA (PMID 35430440)
- [Air Pollutants results in increased abundance of [Acrolein co-treated with methacrylaldehyde co-treated with alpha-pinene co-treated with Ozone]] which results in increased oxidation of PLK1 mRNA (PMID 32699268)
- [Air Pollutants results in increased abundance of Particulate Matter] which results in decreased expression of PLK1 mRNA (PMID 38156290)
- [Air Pollutants results in increased abundance of Particulate Matter analog] which results in decreased expression of PLK2 mRNA (PMID 38156290)
- [Air Pollutants results in increased abundance of Particulate Matter] which results in decreased expression of PLK2 mRNA (PMID 37586242, 38156290)
- [Air Pollutants results in increased abundance of Ozone] which affects the expression of PLK3 mRNA (PMID 35430440)
- [Air Pollutants results in increased abundance of Particulate Matter analog] which results in increased expression of PLK3 mRNA (PMID 38156290)
- [Air Pollutants results in increased abundance of Particulate Matter] which results in increased expression of PLK3 mRNA (PMID 38156290)
- [Air Pollutants results in increased abundance of Particulate Matter] which results in decreased expression of PLOD2 mRNA (PMID 37586242, 38156290)
- [Air Pollutants results in increased abundance of Particulate Matter] which results in decreased expression of PLPP2 mRNA (PMID 38200189)
- [Air Pollutants results in increased abundance of Particulate Matter analog] which results in decreased expression of PLPP3 mRNA (PMID 38156290)
- [Air Pollutants results in increased abundance of Particulate Matter] which results in decreased expression of PLPP3 mRNA (PMID 37586242, 38156290)
- [Air Pollutants results in increased abundance of Particulate Matter] which results in decreased expression of PLPP4 mRNA (PMID 37586242)
- [Air Pollutants results in increased abundance of Particulate Matter analog] which results in increased expression of PLPP5 mRNA (PMID 38156290)
- [Air Pollutants results in increased abundance of Particulate Matter] which results in increased expression of PLPP5 mRNA (PMID 38156290)
- [Air Pollutants results in increased abundance of Ozone] which affects the expression of PLPP6 mRNA (PMID 35430440)
- [Air Pollutants results in increased abundance of Ozone] which affects the expression of PLPPR2 mRNA (PMID 35430440)
- [Air Pollutants results in increased abundance of Particulate Matter] which results in increased expression of PLPPR3 mRNA (PMID 37586242)
- [Air Pollutants results in increased abundance of Particulate Matter] which results in decreased expression of PLPPR4 mRNA (PMID 37586242)
- [Air Pollutants results in increased abundance of Ozone] which affects the expression of PLRG1 mRNA (PMID 35430440)
- [Air Pollutants results in increased abundance of Particulate Matter] which results in decreased expression of PLRG1 mRNA (PMID 37586242)
- [Air Pollutants results in increased abundance of [Acrolein co-treated with methacrylaldehyde co-treated with alpha-pinene co-treated with Ozone]] which results in increased oxidation of PLS1 mRNA (PMID 32699268)
- [Air Pollutants results in increased abundance of Particulate Matter] which results in decreased expression of PLS1 mRNA (PMID 37586242)
- [Air Pollutants results in increased abundance of Particulate Matter] which results in decreased expression of PLS3 mRNA (PMID 37586242, 38156290)
- [Air Pollutants results in increased abundance of Particulate Matter analog] which results in decreased expression of PLSCR4 mRNA (PMID 38156290)
- [Air Pollutants results in increased abundance of Particulate Matter] which results in decreased expression of PLSCR4 mRNA (PMID 37586242, 38156290)
- [Air Pollutants results in increased abundance of Particulate Matter] which results in increased expression of PLVAP mRNA (PMID 37586242)
- [Air Pollutants results in increased abundance of Particulate Matter] which results in decreased expression of PLXDC2 mRNA (PMID 38156290)
- [Smoke results in increased abundance of Air Pollutants] which results in decreased expression of PLXDC2 mRNA (PMID 38245732)
- [Air Pollutants results in increased abundance of Particulate Matter] which results in increased expression of PLXNA1 mRNA (PMID 37586242)
- [Air Pollutants results in increased abundance of Particulate Matter] which results in decreased expression of PLXNA2 mRNA (PMID 38156290)
- [Air Pollutants results in increased abundance of Particulate Matter analog] which results in decreased expression of PLXNB1 mRNA (PMID 38156290)
- [Air Pollutants results in increased abundance of Particulate Matter] which results in decreased expression of PLXNB1 mRNA (PMID 38156290)
- [Air Pollutants results in increased abundance of Particulate Matter] which results in increased expression of PLXNB1 mRNA (PMID 37586242)
- [Air Pollutants results in increased abundance of [Acrolein co-treated with methacrylaldehyde co-treated with alpha-pinene co-treated with Ozone]] which results in increased oxidation of PLXNB2 mRNA (PMID 32699268)
- [Air Pollutants results in increased abundance of Particulate Matter analog] which results in decreased expression of PLXNB2 mRNA (PMID 38156290)
- [Air Pollutants results in increased abundance of Particulate Matter] which results in decreased expression of PLXNB2 mRNA (PMID 38156290)
- [Air Pollutants results in increased abundance of Ozone] which results in increased expression of PLXNC1 mRNA (PMID 26035830)
- [Air Pollutants results in increased abundance of Particulate Matter] which results in decreased expression of PLXND1 mRNA (PMID 38156290)
- [Air Pollutants results in increased abundance of Particulate Matter] which results in decreased expression of PM20D2 mRNA (PMID 37586242)
- [Air Pollutants results in increased abundance of [Acrolein co-treated with methacrylaldehyde co-treated with alpha-pinene co-treated with Ozone]] which results in decreased expression of PMAIP1 mRNA (PMID 32699268)
- [Air Pollutants results in increased abundance of Particulate Matter analog] which results in increased expression of PMAIP1 mRNA (PMID 38156290)
- [Air Pollutants results in increased abundance of Particulate Matter] which results in decreased expression of PMAIP1 mRNA (PMID 37586242)
- [Air Pollutants results in increased abundance of Particulate Matter] which results in increased expression of PMAIP1 mRNA (PMID 38156290)
- [Smoke results in increased abundance of Air Pollutants] which results in decreased expression of PMAIP1 mRNA (PMID 38245732)
- [Air Pollutants results in increased abundance of Particulate Matter] which results in decreased expression of PMCH mRNA (PMID 37586242)
- [Smoke results in increased abundance of Air Pollutants] which results in decreased expression of PMEPA1 mRNA (PMID 38245732)
- [Air Pollutants results in increased abundance of [Acrolein co-treated with methacrylaldehyde co-treated with alpha-pinene co-treated with Ozone]] which results in increased oxidation of PML mRNA (PMID 32699268)
- [Air Pollutants results in increased abundance of Particulate Matter] which results in decreased expression of PML mRNA (PMID 38156290)
- [Air Pollutants results in increased abundance of Particulate Matter analog] which results in decreased expression of PMP22 mRNA (PMID 38156290)
- [Air Pollutants results in increased abundance of Particulate Matter] which results in decreased expression of PMP22 mRNA (PMID 38156290)
- [Air Pollutants results in increased abundance of Ozone] which affects the expression of PMPCB mRNA (PMID 35430440)
- [Air Pollutants results in increased abundance of [Acrolein co-treated with methacrylaldehyde co-treated with alpha-pinene co-treated with Ozone]] which results in increased expression of PMS1 mRNA (PMID 32699268)
- [Air Pollutants results in increased abundance of [Acrolein co-treated with methacrylaldehyde co-treated with alpha-pinene co-treated with Ozone]] which results in increased oxidation of PMS2 mRNA (PMID 32699268)
- [Air Pollutants results in increased abundance of Particulate Matter] which results in increased expression of PMS2P1 mRNA (PMID 37586242)
- [Air Pollutants results in increased abundance of Particulate Matter] which results in increased expression of PMS2P3 mRNA (PMID 37586242)
- [Air Pollutants results in increased abundance of Particulate Matter] which results in increased expression of PMS2P4 mRNA (PMID 37586242)
- [Smoke results in increased abundance of Air Pollutants] which results in increased expression of PMVK mRNA (PMID 38245732)
- [Air Pollutants results in increased abundance of Particulate Matter] which results in increased expression of PNCK mRNA (PMID 37586242)
- [Smoke results in increased abundance of Air Pollutants] which results in increased expression of PNCK mRNA (PMID 38245732)
- [Air Pollutants results in increased abundance of Particulate Matter] which results in decreased expression of PNKD mRNA (PMID 38156290)
- [Air Pollutants results in increased abundance of Ozone] which affects the expression of PNKP mRNA (PMID 35430440)
- [Air Pollutants results in increased abundance of Particulate Matter] which results in increased expression of PNLIPRP3 mRNA (PMID 38156290)
- [Air Pollutants results in increased abundance of Particulate Matter] which results in decreased expression of PNMA1 mRNA (PMID 37586242)
- [Smoke results in increased abundance of Air Pollutants] which results in increased expression of PNMA1 mRNA (PMID 38245732)
- [Air Pollutants results in increased abundance of Particulate Matter] which results in decreased expression of PNMA2 mRNA (PMID 38156290)
- [Air Pollutants results in increased abundance of Particulate Matter] which results in decreased expression of PNMA8A mRNA (PMID 37586242)
- [Air Pollutants results in increased abundance of [Acrolein co-treated with methacrylaldehyde co-treated with alpha-pinene co-treated with Ozone]] which results in increased oxidation of PNO1 mRNA (PMID 32699268)
- [Air Pollutants results in increased abundance of Particulate Matter] which results in increased expression of PNO1 mRNA (PMID 38156290)
- [Air Pollutants results in increased abundance of [Acrolein co-treated with methacrylaldehyde co-treated with alpha-pinene co-treated with Ozone]] which results in decreased expression of PNP mRNA (PMID 32699268)
- [Air Pollutants results in increased abundance of Particulate Matter] which results in decreased expression of PNP mRNA (PMID 37586242)
- [Air Pollutants results in increased abundance of Ozone] which affects the expression of PNPLA2 mRNA (PMID 35430440)
- [Air Pollutants results in increased abundance of Particulate Matter analog] which results in decreased expression of PNPLA2 mRNA (PMID 38156290)
- [Air Pollutants results in increased abundance of Particulate Matter] which results in increased expression of PNPLA2 mRNA (PMID 37586242)
- [Air Pollutants results in increased abundance of Particulate Matter analog] which results in decreased expression of PNPLA6 mRNA (PMID 38156290)
- [Air Pollutants results in increased abundance of Particulate Matter] which results in decreased expression of PNPLA6 mRNA (PMID 38156290)
- [Air Pollutants results in increased abundance of Particulate Matter] which results in increased expression of PNPLA6 mRNA (PMID 37586242)
- [Air Pollutants results in increased abundance of Particulate Matter] which results in decreased expression of PNPLA8 mRNA (PMID 37586242)
